Regulation of Insulin-like Growth Factor (IGF) Activity by Insulin-like Growth Factor Binding Proteins (IGFBPs)
Signed pathway graph from Reactome. Organism: Homo sapiens.

- IGF:IGFBP-1 Complex is a complex of IGFBP1
- IGF:IGFBP-2 Complex is a complex of IGFBP2
- IGF:IGFBP-6 Complex is a complex of IGFBP6
- IGF:IGFBP-4 Complex is a complex of IGFBP4
- IGFBP4 is released or formed from IGF:IGFBP-4 Complex
- IGFBP3 is released or formed from MMP-1 and MMP-2, activated thrombin (factor IIa), UniProt:P07288 KLK3 subunit 25 261 25-261, IGF:IGFBP-3:ALS Complex
- IGF:IGFBP-3:ALS Complex is a complex of IGFALS, IGFBP3
- IGFALS is released or formed from CTSL1, IGF:IGFBP-5:ALS Complex, IGF:IGFBP-3:ALS Complex
- IGF:IGFBP-5:ALS Complex is a complex of IGFBP5, IGFALS
- IGFBP5 is released or formed from IGF:IGFBP-5:ALS Complex

Genes (9): CTSL, IGFALS, IGFBP1, IGFBP2, IGFBP3, IGFBP4, IGFBP5, IGFBP6, KLK3